Deoxyglucose
Bos taurus, Comparative Toxicogenomics Database, MeSH D003847

Interactions in context:
- INS protein results in increased uptake of Deoxyglucose (PMID 2173694)

Effects on cell and tissue processes:
- 1,3-dihydro-1-(1-((4-(6-phenyl-1H-imidazo(4,5-g)quinoxalin-7-yl)phenyl)methyl)-4-piperidinyl)-2H-benzimidazol-2-one inhibits the reaction [INS protein promotes the reaction [[mono-(2-ethylhexyl)phthalate results in increased glucose import] which results in increased uptake of Deoxyglucose]], in 3T3-L1 Cells, Adipocytes (PMID 31009676)
- 1,3-dihydro-1-(1-((4-(6-phenyl-1H-imidazo(4,5-g)quinoxalin-7-yl)phenyl)methyl)-4-piperidinyl)-2H-benzimidazol-2-one inhibits the reaction [[INS protein results in increased glucose import] which results in increased import of Deoxyglucose], in 3T3-L1 Cells, Adipocytes (PMID 31009676)
- 2-(4-morpholinyl)-8-phenyl-4H-1-benzopyran-4-one inhibits the reaction [INS protein promotes the reaction [[mono-(2-ethylhexyl)phthalate results in increased glucose import] which results in increased uptake of Deoxyglucose]], in 3T3-L1 Cells, Adipocytes (PMID 31009676)
- 2-(4-morpholinyl)-8-phenyl-4H-1-benzopyran-4-one inhibits the reaction [[INS protein results in increased glucose import] which results in increased import of Deoxyglucose], in 3T3-L1 Cells, Adipocytes (PMID 31009676)
- INS protein promotes the reaction [[mono-(2-ethylhexyl)phthalate results in increased glucose import] which results in increased uptake of Deoxyglucose], in 3T3-L1 Cells, Adipocytes (PMID 31009676)
- [INS protein results in increased glucose import] which results in increased import of Deoxyglucose, in 3T3-L1 Cells, Adipocytes (PMID 31009676)
- mono-(2-ethylhexyl)phthalate promotes the reaction [[INS protein results in increased glucose import] which results in increased import of Deoxyglucose], in 3T3-L1 Cells, Adipocytes (PMID 31009676)
